SCARF1: innate immunity interactions
Curated in InnateDB. Organism: Homo sapiens.

SCARF1 interacts with C1QBP (physical association). enzyme linked immunosorbent assay, PMID 23892722
TLR3 interacts with SCARF1 (physical association). anti tag coimmunoprecipitation, epithelial cell, embryonic kidney cell line, PMID 25641411